Diethylnitrosamine (part 5 of 18)
Rattus norvegicus, Comparative Toxicogenomics Database, MeSH D004052

- [indole-3-carbinol co-treated with Diethylnitrosamine] results in increased expression of CSMD1 mRNA (PMID 22129741)
- 5,7-dimethoxyflavone inhibits the reaction [Diethylnitrosamine results in increased expression of CSNK2B mRNA] (PMID 21554863)
- 5,7-dimethoxyflavone inhibits the reaction [Diethylnitrosamine results in increased expression of CSNK2B protein] (PMID 21554863)
- [Diethylnitrosamine co-treated with caffeic acid phenethyl ester] results in decreased expression of CSPG4 mRNA (PMID 20360939)
- [Diethylnitrosamine co-treated with Thioacetamide] results in decreased expression of CTH mRNA (PMID 28943392)
- 5,7-dimethoxyflavone inhibits the reaction [Diethylnitrosamine affects the localization of CTNNB1 protein modified form] (PMID 21554863)
- 5,7-dimethoxyflavone inhibits the reaction [Diethylnitrosamine results in increased expression of CTNNB1 mRNA] (PMID 21554863)
- [indole-3-carbinol co-treated with Diethylnitrosamine co-treated with Acetylcysteine] results in decreased expression of CTRC mRNA (PMID 22129741)
- [Diethylnitrosamine co-treated with Clofibric Acid] affects the expression of CTSB mRNA (PMID 17602206)
- [Diethylnitrosamine co-treated with beta-Naphthoflavone] results in decreased expression of CTSC mRNA (PMID 18164116)
- [Diethylnitrosamine co-treated with Clofibric Acid] affects the expression of CTSC mRNA (PMID 17602206)
- [Diethylnitrosamine co-treated with Thioacetamide] results in increased expression of CTSE mRNA (PMID 28943392)
- [Diethylnitrosamine co-treated with caffeic acid phenethyl ester] results in decreased expression of CTSK mRNA (PMID 20360939)
- [Diethylnitrosamine co-treated with caffeic acid phenethyl ester] results in increased expression of CTSM mRNA (PMID 20360939)
- caffeic acid phenethyl ester inhibits the reaction [Diethylnitrosamine results in increased expression of CTSR mRNA] (PMID 20360939)
- [Diethylnitrosamine co-treated with beta-Naphthoflavone] results in decreased expression of CUL5 mRNA (PMID 18164116)
- [Diethylnitrosamine co-treated with Clofibric Acid] affects the expression of CUTA mRNA (PMID 17602206)
- Acetylcysteine inhibits the reaction [[indole-3-carbinol co-treated with Diethylnitrosamine] results in increased expression of CUX2 mRNA] (PMID 22129741)
- [indole-3-carbinol co-treated with Diethylnitrosamine co-treated with Acetylcysteine] results in decreased expression of CUX2 mRNA (PMID 22129741)
- [indole-3-carbinol co-treated with Diethylnitrosamine] results in increased expression of CUX2 mRNA (PMID 22129741)
- [Diethylnitrosamine co-treated with beta-Naphthoflavone] results in increased expression of CX3CL1 mRNA (PMID 18164116)
- [Diethylnitrosamine co-treated with Thioacetamide] results in increased expression of CX3CL1 mRNA (PMID 23830814)
- [Diethylnitrosamine co-treated with beta-Naphthoflavone] results in decreased expression of CXCL11 mRNA (PMID 18164116)
- [Diethylnitrosamine co-treated with Clofibric Acid] affects the expression of CXCL12 mRNA (PMID 17602206)
- [Diethylnitrosamine co-treated with Thioacetamide] results in decreased expression of CXCL12 mRNA (PMID 28943392)
- [Diethylnitrosamine co-treated with beta-Naphthoflavone] results in increased expression of CXCL16 mRNA (PMID 18164116)
- FR 118487 inhibits the reaction [Diethylnitrosamine results in increased expression of CXCL8 protein] (PMID 19394651)
- [Diethylnitrosamine co-treated with caffeic acid phenethyl ester] results in decreased expression of CXCR3 mRNA (PMID 20360939)
- caffeic acid phenethyl ester inhibits the reaction [Diethylnitrosamine results in decreased expression of CYB5A mRNA] (PMID 20360939)
- citral inhibits the reaction [Diethylnitrosamine results in increased expression of CYB5A protein] (PMID 32302048)
- [Diethylnitrosamine co-treated with Phenobarbital] results in increased expression of CYB5A protein (PMID 19409407)
- [Phenobarbital co-treated with Diethylnitrosamine] results in increased expression of CYB5A protein (PMID 20935162)
- [Diethylnitrosamine co-treated with kojic acid co-treated with Diethylnitrosamine] results in decreased expression of CYB5R3 mRNA (PMID 18544905)
- [Diethylnitrosamine co-treated with kojic acid] results in increased expression of CYB5R3 mRNA (PMID 18544905)
- caffeic acid phenethyl ester inhibits the reaction [Diethylnitrosamine results in increased expression of CYBA mRNA] (PMID 20360939)
- [Diethylnitrosamine co-treated with Dietary Fats co-treated with Canrenoic Acid] results in increased expression of CYBA mRNA (PMID 30298849)
- [Diethylnitrosamine co-treated with Thioacetamide] results in increased expression of CYBA mRNA (PMID 28943392)
- morin inhibits the reaction [Diethylnitrosamine results in decreased expression of CYCS protein] (PMID 19931519)
- [indole-3-carbinol co-treated with Diethylnitrosamine] results in increased expression of CYFIP2 mRNA (PMID 22129741)
- [Diethylnitrosamine co-treated with beta-Naphthoflavone] results in increased expression of CYGB mRNA (PMID 18164116)
- [Diethylnitrosamine co-treated with Thioacetamide] results in increased expression of CYGB mRNA (PMID 28943392)
- [nodularin co-treated with Diethylnitrosamine] results in decreased activity of CYP11A1 protein (PMID 12112309)
- [Diethylnitrosamine co-treated with Clofibric Acid] affects the expression of CYP17A1 mRNA (PMID 17602206)
- [nodularin co-treated with Diethylnitrosamine] results in decreased activity of CYP17A1 protein (PMID 12112309)
- allyl sulfide inhibits the reaction [Diethylnitrosamine results in increased expression of CYP1A1 mRNA] (PMID 23494807)
- beta-Naphthoflavone promotes the reaction [Diethylnitrosamine results in increased expression of CYP1A1 mRNA] (PMID 21295105)
- [Diethylnitrosamine co-treated with alpha-hexachlorocyclohexane] results in increased expression of CYP1A1 protein (PMID 11165752)
- [Diethylnitrosamine co-treated with beta-Naphthoflavone] results in increased expression of CYP1A1 mRNA (PMID 18164116, 20045035)
- [Diethylnitrosamine co-treated with beta-Naphthoflavone] results in increased expression of CYP1A1 protein (PMID 18164116)
- [Diethylnitrosamine co-treated with oxfendazole co-treated with isoquercitrin] results in increased expression of CYP1A1 mRNA (PMID 20033131)
- [Diethylnitrosamine co-treated with oxfendazole] results in increased expression of CYP1A1 mRNA (PMID 20033131)
- [Diethylnitrosamine co-treated with Piperonyl Butoxide] results in increased expression of CYP1A1 mRNA (PMID 18648771)
- Diethylnitrosamine results in increased expression of and results in increased activity of CYP1A1 protein (PMID 23494807)
- [indole-3-carbinol co-treated with Diethylnitrosamine co-treated with Acetylcysteine] results in increased expression of CYP1A1 mRNA (PMID 22129741)
- [indole-3-carbinol co-treated with Diethylnitrosamine] results in increased expression of CYP1A1 mRNA (PMID 22129741)
- [Mastic Resin co-treated with Diethylnitrosamine] results in increased expression of CYP1A1 mRNA (PMID 18977376)
- Melatonin inhibits the reaction [[Diethylnitrosamine co-treated with oxfendazole] results in increased expression of CYP1A1 mRNA] (PMID 20033131)
- [Omeprazole co-treated with Diethylnitrosamine] results in increased expression of CYP1A1 mRNA (PMID 22687989)
- [Orphenadrine co-treated with Diethylnitrosamine] results in increased expression of CYP1A1 mRNA (PMID 23665939)
- [oxfendazole co-treated with Diethylnitrosamine] results in increased expression of CYP1A1 mRNA (PMID 18754104)
- [oxfendazole co-treated with Diethylnitrosamine] results in increased expression of CYP1A1 protein (PMID 18754104)
- Acetylcysteine inhibits the reaction [[indole-3-carbinol co-treated with Diethylnitrosamine] results in increased expression of CYP1A2 mRNA] (PMID 22129741)
- allyl sulfide inhibits the reaction [Diethylnitrosamine results in decreased expression of and results in decreased activity of CYP1A2 protein] (PMID 23494807)
- allyl sulfide inhibits the reaction [Diethylnitrosamine results in decreased expression of CYP1A2 mRNA] (PMID 23494807)
- [Diethylnitrosamine co-treated with beta-Naphthoflavone] results in increased expression of CYP1A2 mRNA (PMID 18164116, 20045035)
- [Diethylnitrosamine co-treated with caffeic acid phenethyl ester] results in decreased expression of CYP1A2 mRNA (PMID 20360939)
- [Diethylnitrosamine co-treated with oxfendazole co-treated with isoquercitrin] results in increased expression of CYP1A2 mRNA (PMID 20033131)
- [Diethylnitrosamine co-treated with oxfendazole co-treated with Melatonin] results in increased expression of CYP1A2 mRNA (PMID 20033131)
- [Diethylnitrosamine co-treated with oxfendazole] results in increased expression of CYP1A2 mRNA (PMID 20033131)
- [Diethylnitrosamine co-treated with Thioacetamide] results in decreased expression of CYP1A2 mRNA (PMID 28943392)
- Diethylnitrosamine results in decreased expression of and results in decreased activity of CYP1A2 protein (PMID 23494807, 27565560)
- [Fenofibrate co-treated with Diethylnitrosamine] results in decreased expression of CYP1A2 mRNA (PMID 18253720)
- [indole-3-carbinol co-treated with Diethylnitrosamine] results in increased expression of CYP1A2 mRNA (PMID 22129741)
- [Omeprazole co-treated with Diethylnitrosamine] results in increased expression of CYP1A2 mRNA (PMID 22687989)
- [oxfendazole co-treated with Diethylnitrosamine] results in increased expression of CYP1A2 mRNA (PMID 18754104)
- Acetylcysteine inhibits the reaction [[indole-3-carbinol co-treated with Diethylnitrosamine] results in increased expression of CYP1B1 mRNA] (PMID 22129741)
- [Diethylnitrosamine co-treated with beta-Naphthoflavone] results in increased expression of CYP1B1 mRNA (PMID 18164116, 20045035)
- [indole-3-carbinol co-treated with Diethylnitrosamine] results in increased expression of CYP1B1 mRNA (PMID 22129741)
- [Diethylnitrosamine co-treated with beta-Naphthoflavone] results in increased expression of CYP21A1 mRNA (PMID 18164116)
- [Diethylnitrosamine co-treated with beta-Naphthoflavone] results in increased expression of CYP26A1 mRNA (PMID 18164116)
- [indole-3-carbinol co-treated with Diethylnitrosamine co-treated with Acetylcysteine] results in decreased expression of CYP26C1 mRNA (PMID 22129741)
- [Diethylnitrosamine co-treated with alpha-hexachlorocyclohexane] results in increased activity of CYP2A1 protein (PMID 16246485)
- [Diethylnitrosamine co-treated with caffeic acid phenethyl ester] results in decreased expression of CYP2A2 mRNA (PMID 20360939)
- [Diethylnitrosamine co-treated with Thioacetamide] results in decreased expression of CYP2A2 mRNA (PMID 28943392)
- [Fenofibrate co-treated with Diethylnitrosamine] results in increased expression of CYP2A3 mRNA (PMID 18253720)
- [Cacodylic Acid co-treated with Diethylnitrosamine] results in increased expression of CYP2B1 mRNA (PMID 12115560)
- [Cacodylic Acid co-treated with Diethylnitrosamine] results in increased expression of CYP2B1 protein (PMID 12115560)
- [DDT co-treated with Diethylnitrosamine] results in decreased expression of CYP2B1 mRNA (PMID 15885732)
- [DDT co-treated with Diethylnitrosamine] results in increased expression of CYP2B1 mRNA (PMID 15885732)
- [Diethylnitrosamine co-treated with alpha-hexachlorocyclohexane] results in increased activity of CYP2B1 protein (PMID 11165752)
- [Diethylnitrosamine co-treated with alpha-hexachlorocyclohexane] results in increased expression of CYP2B1 mRNA (PMID 16246485)
- [Diethylnitrosamine co-treated with alpha-hexachlorocyclohexane] results in increased expression of CYP2B1 protein (PMID 11165752, 16246485)
- [Diethylnitrosamine co-treated with caffeic acid phenethyl ester] results in decreased expression of CYP2B1 mRNA (PMID 20360939)
- [Diethylnitrosamine co-treated with Clofibrate] results in increased expression of CYP2B1 protein (PMID 10550479)
- [Diethylnitrosamine co-treated with Phenobarbital] results in increased expression of CYP2B1 protein (PMID 9744545)
- [monomethylarsonic acid co-treated with Diethylnitrosamine] results in increased expression of CYP2B1 mRNA (PMID 12115560)
- [monomethylarsonic acid co-treated with Diethylnitrosamine] results in increased expression of CYP2B1 protein (PMID 12115560)
- [Phenobarbital co-treated with Diethylnitrosamine] results in increased expression of CYP2B1 mRNA (PMID 21763762)
- [trimethylarsine oxide co-treated with Diethylnitrosamine] results in increased expression of CYP2B1 mRNA (PMID 12115560)
- [trimethylarsine oxide co-treated with Diethylnitrosamine] results in increased expression of CYP2B1 protein (PMID 12115560)
- [indole-3-carbinol co-treated with Diethylnitrosamine] results in increased expression of CYP2B12 mRNA (PMID 22129741)
- [Diethylnitrosamine co-treated with kojic acid co-treated with Diethylnitrosamine] results in decreased expression of CYP2B15 mRNA (PMID 18544905)
- [Diethylnitrosamine co-treated with kojic acid] results in increased expression of CYP2B15 mRNA (PMID 18544905)
- [Fenofibrate co-treated with Diethylnitrosamine] results in increased expression of CYP2B15 mRNA (PMID 18253720)
- [Cacodylic Acid co-treated with Diethylnitrosamine] results in increased expression of CYP2B2 mRNA (PMID 12115560)
- [DDT co-treated with Diethylnitrosamine] results in decreased expression of CYP2B2 mRNA (PMID 15885732)
- [DDT co-treated with Diethylnitrosamine] results in increased expression of CYP2B2 mRNA (PMID 15885732)
- [Diethylnitrosamine co-treated with Clofibrate] results in increased expression of CYP2B2 protein (PMID 10550479)
- [Diethylnitrosamine co-treated with oxfendazole] results in increased expression of CYP2B2 mRNA (PMID 20033131)
- [ethofenprox co-treated with Diethylnitrosamine] results in increased expression of CYP2B2 mRNA (PMID 22467020)
- [indole-3-carbinol co-treated with Diethylnitrosamine] results in increased expression of CYP2B2 mRNA (PMID 22129741)
- isoquercitrin inhibits the reaction [[Diethylnitrosamine co-treated with oxfendazole] results in increased expression of CYP2B2 mRNA] (PMID 20033131)
- [Mastic Resin co-treated with Diethylnitrosamine] results in increased expression of CYP2B2 mRNA (PMID 18977376)
- Melatonin inhibits the reaction [[Diethylnitrosamine co-treated with oxfendazole] results in increased expression of CYP2B2 mRNA] (PMID 20033131)
- [monomethylarsonic acid co-treated with Diethylnitrosamine] results in increased expression of CYP2B2 mRNA (PMID 12115560)
- [Phenobarbital co-treated with Diethylnitrosamine] results in increased expression of CYP2B2 mRNA (PMID 21763762)
- [trimethylarsine oxide co-treated with Diethylnitrosamine] results in increased expression of CYP2B2 mRNA (PMID 12115560)
- [Diethylnitrosamine co-treated with beta-Naphthoflavone] results in decreased expression of CYP2C mRNA (PMID 18164116)
- [Diethylnitrosamine co-treated with Clofibric Acid] affects the expression of CYP2C mRNA (PMID 17602206)
- [Diethylnitrosamine co-treated with kojic acid co-treated with Diethylnitrosamine] results in decreased expression of CYP2C mRNA (PMID 18544905)
- [Diethylnitrosamine co-treated with Thioacetamide] results in decreased expression of CYP2C mRNA (PMID 28943392)
- [Fenofibrate co-treated with Diethylnitrosamine] results in decreased expression of CYP2C mRNA (PMID 18253720)
- [Diethylnitrosamine co-treated with alpha-hexachlorocyclohexane] results in increased expression of CYP2C11 mRNA (PMID 16246485)
- [Diethylnitrosamine co-treated with alpha-hexachlorocyclohexane] results in increased expression of CYP2C11 protein (PMID 16246485)
- caffeic acid phenethyl ester inhibits the reaction [Diethylnitrosamine results in decreased expression of CYP2C13 mRNA] (PMID 20360939)
- [Diethylnitrosamine co-treated with kojic acid co-treated with Diethylnitrosamine] results in decreased expression of CYP2C13 mRNA (PMID 18544905)
- [Diethylnitrosamine co-treated with Thioacetamide] results in decreased expression of CYP2C13 mRNA (PMID 28943392)
- [Diethylnitrosamine co-treated with beta-Naphthoflavone] results in increased expression of CYP2C23 mRNA (PMID 18164116)
- [Diethylnitrosamine co-treated with Clofibric Acid] affects the expression of CYP2C23 mRNA (PMID 17602206)
- [Diethylnitrosamine co-treated with Thioacetamide] results in decreased expression of CYP2C23 mRNA (PMID 28943392)
- [Diethylnitrosamine co-treated with Thioacetamide] results in decreased expression of CYP2C37 mRNA (PMID 28943392)
- [Diethylnitrosamine co-treated with Thioacetamide] results in increased expression of CYP2C40 mRNA (PMID 28943392)
- [Diethylnitrosamine co-treated with Thioacetamide] results in increased expression of CYP2C55 mRNA (PMID 28943392)
- [Diethylnitrosamine co-treated with alpha-hexachlorocyclohexane] results in increased expression of CYP2C6 protein (PMID 16246485)
- [Diethylnitrosamine co-treated with Phenobarbital] results in increased expression of CYP2C6 protein (PMID 9744545)
- [Diethylnitrosamine co-treated with Thioacetamide] results in decreased expression of CYP2C6 mRNA (PMID 28943392)
- [indole-3-carbinol co-treated with Diethylnitrosamine] results in increased expression of CYP2C6 mRNA (PMID 22129741)
- [Diethylnitrosamine co-treated with beta-Naphthoflavone] results in decreased expression of CYP2C7 mRNA (PMID 18164116)
- [Diethylnitrosamine co-treated with kojic acid co-treated with Diethylnitrosamine] results in decreased expression of CYP2C7 mRNA (PMID 18544905)
- [Diethylnitrosamine co-treated with Thioacetamide] results in decreased expression of CYP2C7 mRNA (PMID 28943392)
- [Fenofibrate co-treated with Diethylnitrosamine] results in decreased expression of CYP2C7 mRNA (PMID 18253720)
- [Diethylnitrosamine co-treated with kojic acid co-treated with Diethylnitrosamine] results in decreased expression of CYP2C70 mRNA (PMID 18544905)
- [Diethylnitrosamine co-treated with Thioacetamide] results in decreased expression of CYP2D10 mRNA (PMID 28943392)
- [Diethylnitrosamine co-treated with kojic acid co-treated with Diethylnitrosamine] results in decreased expression of CYP2D13 mRNA (PMID 18544905)
- [Diethylnitrosamine co-treated with Thioacetamide] results in decreased expression of CYP2D13 mRNA (PMID 28943392)
- [Fenofibrate co-treated with Diethylnitrosamine] results in decreased expression of CYP2D13 mRNA (PMID 18253720)
- [Diethylnitrosamine co-treated with kojic acid co-treated with Diethylnitrosamine] results in decreased expression of CYP2D22 mRNA (PMID 18544905)
- [Diethylnitrosamine co-treated with kojic acid] results in increased expression of CYP2D22 mRNA (PMID 18544905)
- [Diethylnitrosamine co-treated with Thioacetamide] results in decreased expression of CYP2D22 mRNA (PMID 28943392)
- [Fenofibrate co-treated with Diethylnitrosamine] results in decreased expression of CYP2D22 mRNA (PMID 18253720)
- [Diethylnitrosamine co-treated with Thioacetamide] results in decreased expression of CYP2D26 mRNA (PMID 28943392)
- [2-Acetylaminofluorene co-treated with Diethylnitrosamine] results in decreased expression of CYP2E1 mRNA (PMID 16158176)
- allyl sulfide inhibits the reaction [Diethylnitrosamine results in decreased expression of and results in decreased activity of CYP2E1 protein] (PMID 23494807)
- allyl sulfide inhibits the reaction [Diethylnitrosamine results in decreased expression of CYP2E1 mRNA] (PMID 23494807)
- [Dietary Fats co-treated with Diethylnitrosamine] results in increased expression of CYP2E1 protein (PMID 19551842)
- [Diethylnitrosamine co-treated with 2-Acetylaminofluorene] results in decreased expression of CYP2E1 mRNA (PMID 14656948)
- [Diethylnitrosamine co-treated with 2-Acetylaminofluorene] results in increased expression of CYP2E1 protein (PMID 17393424)
- [Diethylnitrosamine co-treated with alpha-hexachlorocyclohexane] results in increased expression of CYP2E1 protein (PMID 16246485)
- [Diethylnitrosamine co-treated with caffeic acid phenethyl ester] results in decreased expression of CYP2E1 mRNA (PMID 20360939)
- [Diethylnitrosamine co-treated with Cyclohexanols] results in increased expression of CYP2E1 protein (PMID 17393424)
- [Diethylnitrosamine co-treated with kojic acid co-treated with Diethylnitrosamine] results in decreased expression of CYP2E1 mRNA (PMID 18544905)
- [Diethylnitrosamine co-treated with Thioacetamide] results in decreased expression of CYP2E1 mRNA (PMID 28943392)
- Diethylnitrosamine results in decreased expression of and results in decreased activity of CYP2E1 protein (PMID 23494807)
- neferine inhibits the reaction [Diethylnitrosamine results in increased expression of CYP2E1 mRNA] (PMID 30423403)
- Plant Extracts inhibits the reaction [[Dietary Fats co-treated with Diethylnitrosamine] results in increased expression of CYP2E1 protein] (PMID 19551842)
- thymoquinone inhibits the reaction [Diethylnitrosamine results in decreased expression of CYP2E1 protein] (PMID 35437842)
- [Diethylnitrosamine co-treated with kojic acid co-treated with Diethylnitrosamine] results in decreased expression of CYP2F2 mRNA (PMID 18544905)
- [Diethylnitrosamine co-treated with kojic acid] results in increased expression of CYP2F2 mRNA (PMID 18544905)
- [Fenofibrate co-treated with Diethylnitrosamine] results in decreased expression of CYP2F2 mRNA (PMID 18253720)
- [Diethylnitrosamine co-treated with beta-Naphthoflavone] results in decreased expression of CYP2U1 mRNA (PMID 18164116)
- [Diethylnitrosamine co-treated with Thioacetamide] results in decreased expression of CYP3A11 mRNA (PMID 28943392)
- [Mastic Resin co-treated with Diethylnitrosamine] results in increased expression of CYP3A11 mRNA (PMID 18977376)
- [Diethylnitrosamine co-treated with beta-Naphthoflavone] results in decreased expression of CYP3A13 mRNA (PMID 18164116)
- [Diethylnitrosamine co-treated with Clofibric Acid] affects the expression of CYP3A13 mRNA (PMID 17602206)
- [Diethylnitrosamine co-treated with Thioacetamide] results in decreased expression of CYP3A13 mRNA (PMID 28943392)
- [Fenofibrate co-treated with Diethylnitrosamine] results in decreased expression of CYP3A13 mRNA (PMID 18253720)
- caffeic acid phenethyl ester inhibits the reaction [Diethylnitrosamine results in decreased expression of CYP3A18 mRNA] (PMID 20360939)
- [DDT co-treated with Diethylnitrosamine] results in decreased expression of CYP3A2 mRNA (PMID 15885732)
- [DDT co-treated with Diethylnitrosamine] results in increased expression of CYP3A2 mRNA (PMID 15885732)
- [Diethylnitrosamine co-treated with alpha-hexachlorocyclohexane] results in decreased expression of CYP3A2 mRNA (PMID 16246485)
- [Diethylnitrosamine co-treated with alpha-hexachlorocyclohexane] results in increased activity of CYP3A2 protein (PMID 11165752)
- [Diethylnitrosamine co-treated with alpha-hexachlorocyclohexane] results in increased expression of CYP3A2 mRNA (PMID 16246485)
- [Diethylnitrosamine co-treated with alpha-hexachlorocyclohexane] results in increased expression of CYP3A2 protein (PMID 11165752, 16246485)
- [Diethylnitrosamine co-treated with beta-Naphthoflavone] results in decreased expression of CYP3A2 mRNA (PMID 18164116)
- [Diethylnitrosamine co-treated with Phenobarbital] results in increased expression of CYP3A2 protein (PMID 9744545)
- Diethylnitrosamine results in decreased expression of and results in decreased activity of CYP3A2 protein (PMID 29698782)
- [2-Acetylaminofluorene co-treated with Diethylnitrosamine] results in decreased expression of CYP3A23-3A1 mRNA (PMID 16158176)
- [Diethylnitrosamine co-treated with 2-Acetylaminofluorene] results in decreased expression of CYP3A23-3A1 mRNA (PMID 14656948)
- [Diethylnitrosamine co-treated with Clofibric Acid] affects the expression of CYP3A23-3A1 mRNA (PMID 17602206)
- [Diethylnitrosamine co-treated with Thioacetamide] results in decreased expression of CYP3A23-3A1 mRNA (PMID 28943392)
- Diethylnitrosamine results in decreased expression of and results in decreased activity of CYP3A23-3A1 protein (PMID 29698782)
- [Fenofibrate co-treated with Diethylnitrosamine] results in decreased expression of CYP3A23-3A1 mRNA (PMID 18253720)
- [Mastic Resin co-treated with Diethylnitrosamine] results in increased expression of CYP3A23-3A1 mRNA (PMID 18977376)
- [Diethylnitrosamine co-treated with beta-Naphthoflavone] results in increased expression of CYP3A62 mRNA (PMID 18164116)
- [Diethylnitrosamine co-treated with Thioacetamide] results in increased expression of CYP3A62 mRNA (PMID 28943392)
- [indole-3-carbinol co-treated with Diethylnitrosamine] results in increased expression of CYP3A62 mRNA (PMID 22129741)
- [Diethylnitrosamine co-treated with Clofibrate] results in increased expression of CYP4A1 protein (PMID 10550479)
- [Fenofibrate co-treated with Diethylnitrosamine] results in increased expression of CYP4A1 mRNA (PMID 18775883)
- [indole-3-carbinol co-treated with Diethylnitrosamine co-treated with Acetylcysteine] results in decreased expression of CYP4A1 mRNA (PMID 22129741)
- [Diethylnitrosamine co-treated with Thioacetamide] results in decreased expression of CYP4A14 mRNA (PMID 28943392)
- [Diethylnitrosamine co-treated with Thioacetamide] results in decreased expression of CYP4A2 mRNA (PMID 28943392)
- [Diethylnitrosamine co-treated with kojic acid co-treated with Diethylnitrosamine] results in decreased expression of CYP4A22 mRNA (PMID 18544905)
- [Diethylnitrosamine co-treated with kojic acid] results in increased expression of CYP4A22 mRNA (PMID 18544905)
- [Diethylnitrosamine co-treated with beta-Naphthoflavone] results in decreased expression of CYP4A8 mRNA (PMID 18164116)
- [Diethylnitrosamine co-treated with Thioacetamide] results in decreased expression of CYP4A8 mRNA (PMID 28943392)
- [Fenofibrate co-treated with Diethylnitrosamine] results in decreased expression of CYP4A8 mRNA (PMID 18253720)
- [indole-3-carbinol co-treated with Diethylnitrosamine] results in increased expression of CYP4A8 mRNA (PMID 22129741)
- [Diethylnitrosamine co-treated with kojic acid co-treated with Diethylnitrosamine] results in decreased expression of CYP4B1 mRNA (PMID 18544905)
- [Fenofibrate co-treated with Diethylnitrosamine] results in decreased expression of CYP4B1 mRNA (PMID 18253720)
- [Mastic Resin co-treated with Diethylnitrosamine] results in decreased expression of CYP4B1 mRNA (PMID 18977376)
- [indole-3-carbinol co-treated with Diethylnitrosamine] results in increased expression of CYP4F17 mRNA (PMID 22129741)
- [Diethylnitrosamine co-treated with Clofibric Acid] affects the expression of CYP4F2 mRNA (PMID 17602206)
- [Diethylnitrosamine co-treated with kojic acid co-treated with Diethylnitrosamine] results in decreased expression of CYP4F2 mRNA (PMID 18544905)
- [Diethylnitrosamine co-treated with Thioacetamide] results in decreased expression of CYP4F4 mRNA (PMID 28943392)
- [Diethylnitrosamine co-treated with Clofibric Acid] affects the expression of CYP4F5 mRNA (PMID 17602206)
- [Diethylnitrosamine co-treated with beta-Naphthoflavone] results in increased expression of CYP51 mRNA (PMID 18164116)
- [2-Acetylaminofluorene co-treated with Diethylnitrosamine] results in decreased expression of CYP7A1 mRNA (PMID 16158176)
- [Diethylnitrosamine co-treated with 2-Acetylaminofluorene] results in decreased expression of CYP7A1 mRNA (PMID 14656948)
- [Fenofibrate co-treated with Diethylnitrosamine] results in decreased expression of CYP7A1 mRNA (PMID 18253720)
- [Fenofibrate co-treated with Diethylnitrosamine] results in decreased expression of CYP7B1 mRNA (PMID 18253720)
- [Diethylnitrosamine co-treated with kojic acid co-treated with Diethylnitrosamine] results in decreased expression of CYP8B1 mRNA (PMID 18544905)
- [Diethylnitrosamine co-treated with Thioacetamide] results in decreased expression of CYP8B1 mRNA (PMID 28943392)
- [Fenofibrate co-treated with Diethylnitrosamine] results in decreased expression of CYP8B1 mRNA (PMID 18253720)
- [Diethylnitrosamine co-treated with caffeic acid phenethyl ester] results in increased expression of CYTH2 mRNA (PMID 20360939)
- [indole-3-carbinol co-treated with Diethylnitrosamine] results in increased expression of DACT2 mRNA (PMID 22129741)
- [Diethylnitrosamine co-treated with Clofibric Acid] affects the expression of DAO mRNA (PMID 17602206)
- [2-Acetylaminofluorene co-treated with Diethylnitrosamine] results in increased expression of DAP mRNA (PMID 16158176)
- [Diethylnitrosamine co-treated with 2-Acetylaminofluorene] results in increased expression of DAP mRNA (PMID 14656948)
- [Diethylnitrosamine co-treated with Methylcholanthrene] results in decreased expression of DAPK1 protein (PMID 20970405)
- [Diethylnitrosamine co-treated with Methylcholanthrene] results in increased methylation of DAPK1 promoter (PMID 20970405)
- [Diethylnitrosamine co-treated with Clofibric Acid] affects the expression of DBI mRNA (PMID 17602206)
- [Diethylnitrosamine co-treated with beta-Naphthoflavone] results in increased expression of DBN1 mRNA (PMID 18164116)
- [Diethylnitrosamine co-treated with caffeic acid phenethyl ester] results in decreased expression of DBN1 mRNA (PMID 20360939)
- [Diethylnitrosamine co-treated with beta-Naphthoflavone] results in increased expression of DBP mRNA (PMID 18164116)
- [Diethylnitrosamine co-treated with Clofibric Acid] affects the expression of DCAKD mRNA (PMID 17602206)
